Ketamine
Sus scrofa, Comparative Toxicogenomics Database, MeSH D007649

Effects on cell and tissue processes:
- Ketamine inhibits the reaction [Nicotine inhibits the reaction [15-Hydroxy-11 alpha,9 alpha-(epoxymethano)prosta-5,13-dienoic Acid results in increased vasoconstriction]], in Basilar Artery (PMID 27260673)
- Ketamine inhibits the reaction [Nicotine inhibits the reaction [15-Hydroxy-11 alpha,9 alpha-(epoxymethano)prosta-5,13-dienoic Acid results in increased vasoconstriction]], in Circle of Willis (PMID 27260673)
